IL4R: innate immunity interactions
Curated in InnateDB. Organism: Homo sapiens.

- GATA3 physically associates with the IL4R gene (physical association; IL4R DNA). chromatin immunoprecipitation assay, T-helper 1 cell, peripheral blood, PMID 23232398
- GATA3 physically associates with the IL4R gene (physical association; IL4R DNA). chromatin immunoprecipitation assay, T-helper 2 cell, peripheral blood, PMID 23232398
- IL4 physically associates with IL4R (physical association; IL4 DNA, IL4R DNA). x-ray crystallography, PMID 21889455
- IL4 physically associates with IL4RA (physical association; IL4 DNA, IL4R DNA). surface plasmon resonance array, fibroblast, PMID 16751391
- IL4RA physically associates with IL13RA1 (physical association; IL4R DNA). surface plasmon resonance array, fibroblast, PMID 16751391
- JAK1 physically associates with IL4R (physical association; IL4R DNA). anti bait coimmunoprecipitation, monocyte, PMID 12223527
- JAK2 physically associates with IL4R (physical association; IL4R DNA). anti bait coimmunoprecipitation, monocyte, PMID 12223527
- STAT5A physically associates with Il4R promoter (physical association; IL4R DNA). chromatin immunoprecipitation assay, T cell, peripheral blood, PMID 18820682
- STAT5B physically associates with Il4R promoter (physical association; IL4R DNA). chromatin immunoprecipitation assay, T cell, peripheral blood, PMID 18820682
- TBX21 (T-bet) physically associates with the IL4R gene (physical association; IL4R DNA). chromatin immunoprecipitation assay, T-helper 1 cell, peripheral blood, PMID 23232398